Organism: not recorded

Reactions catalysed:
L-Methionine + oxidized thioredoxin  => Methionine sulfoxide + reduced thioredoxin

Enzyme or complex: Methionine-R-sulfoxide reductase B2, mitochondrial (Methionine sulfoxide reductase B2, MSRB2, UniProt F1MGJ1)